Pathway figure: Proposed purine degradation pathway in Rubrobacter xylanophilus
Paper: Identifying reaction modules in metabolic pathways: bioinformatic deduction and experimental validation of a new putative route in purine catabolism. Matthieu Barba, et al. BMC Syst Biol. 2013;7:99-99. PMC4016543, F6
Text mining of the figure suggests these Homo sapiens genes: WDTC1

Caption: Proposed purine degradation pathway in Rubrobacter xylanophilus. The proposed reaction degrading allantoate to S-ureidoglycine and carbamoyl phosphate is in black. The reactions that are presumed to be catalyzed by the neighbouring genes (Rxyl_2848 and Rxyl_2849) are written in light gray. The encircled P stands for phosphate, Pi for inorganic phosphate.
